glycerol degradation I

Organisms with evidence: Chlamydomonas reinhardtii, Arabidopsis thaliana
Source: PlantCyc 17.0

Reaction steps:
1. glycerol [out] => glycerol [in] (TRANS-RXN-131)
   no enzyme is linked to this step in the database
2. glycerol + ATP <=> H+ + sn-glycerol 3-phosphate + ADP (EC 2.7.1.30; GLYCEROL-KIN-RXN)
   enzyme: glycerol kinase [Arabidopsis thaliana], encoded by AT1G80460; located in cytosol; evidence: PMID 14756771. Note: The GLI1 gene expression is highly induced during seed germination which is in agreement with its function in storage lipid breaking down and glycerol dissimilation.
3. an electron-transfer quinone + sn-glycerol 3-phosphate [in] => an electron-transfer quinol + glycerone phosphate [in] (EC 1.1.5.3; RXN-15745)
   no enzyme is linked to this step in the database

Genes (1): AT1G80460

Identifier: PWY-4261
Pathway class: Glycerol Degradation
Linked pathways: glycerol -> triacylglycerol degradation
References: PMID 12586344, 14756771

Summary:
In higher plants, the primary seed storage reserve is triacylglycerol. During seed germination, triacylglycerol is broken down to fatty acids and glycerol. Fatty acids are converted to sucrose via glyoxylate cycle to support seedling growth. Radio tracer experiments have also demonstrated that glycerol can be converted to sucrose as well. The contribution of carbon stored as glycerol is relatively small, being estimated of 5% of the total carbon. Two possible routes of glycerol catabolism have been proposed. In the first pathway, glycerol is phosphorylated to glycerol-3-phosphate by glycerol kinase, and then converted to dihydroxyacetone phosphate by glycerol-3-phosphate dehydrogenase. In the second pathway, glycerol is coverted to dihydroxyacetone by NAD-dependent glycerol dehydrogenase, and then phosphorylated to dihydroxyacetone phosphate by dihydroxyacetone kinase. The assertion of the first pathway, not the second pathway, in plants is supported by the following evidence: glycerol kinase and glycerol-3-phosphate dehydrogenase activities are detected in germinating seeds, whereas NAD-dependent glycerol dehydrogenase activity is not; the highest expression of the glycerol kinase and the FAD-dependent glycerol-3-phosphate dehydrogenase genes are detected during seed germination; the glycerol kinase mutant, gli1, of Arabidopsis is disrupted in glycerol catabolism and accumulates glycerol. It is worth noting that, in addition to the mitochondrial FAD-dependent glycerol-3-phosphate dehydrogenase, plants also have cytosolic and plastidial NAD-dependent glycerol-3-phosphate dehydrogenase that can convert glycerol-3-phosphate to dihydroxyacetone phosphate. But the NAD-dependent glycerol-3-phosphate dehydrogenase is unlikely to be involved in glycerol degradation since the equilibrium constant favors the synthesis of glycerol-3-phosphate. The product of glycerol degradation, dihydroxyacetone phosphate, can be converted to sugars via gluconeogenesis.
